RHEA:12444: 2-hexadecenal reductase

Enzyme classification: EC 1.3.1.27, 2-hexadecenal reductase
Equation: hexadecanal + NADP(+) = (2E)-hexadecenal + NADPH + H(+)
Left side:
- hexadecanal: CHEBI:17600; formula C16H32O, charge 0; SMILES CCCCCCCCCCCCCCCC=O
- NADP(+) [NADP(3−)]: CHEBI:58349; formula C21H25N7O17P3, charge -3; SMILES NC(=O)c1ccc[n+]([C@@H]2O[C@H](COP(=O)([O-])OP(=O)([O-])OC[C@H]3O[C@@H](n4cnc5c(N)ncnc54)[C@H](OP(=O)([O-])[O-])[C@@H]3O)[C@@H](O)[C@H]2O)c1
Right side:
- (2E)-hexadecenal [trans-hexadec-2-enal]: CHEBI:17585; formula C16H30O, charge 0; SMILES CCCCCCCCCCCCC/C=C/C=O
- NADPH [NADPH(4−)]: CHEBI:57783; formula C21H26N7O17P3, charge -4; SMILES NC(=O)C1=CN([C@@H]2O[C@H](COP(=O)([O-])OP(=O)([O-])OC[C@H]3O[C@@H](n4cnc5c(N)ncnc54)[C@H](OP(=O)([O-])[O-])[C@@H]3O)[C@@H](O)[C@H]2O)C=CC1
- H(+) [hydron]: CHEBI:15378; formula H, charge 1; SMILES [H+]
Reaction SMILES (left to right): [H]C(=O)CCCCCCCCCCCCCCC.NC(=O)C1=CC=C[N+]([C@@H]2O[C@H](COP(=O)([O-])OP(=O)([O-])OC[C@H]3O[C@@H](N4C=NC5=C4N=CN=C5N)[C@H](OP(=O)([O-])[O-])[C@@H]3O)[C@@H](O)[C@H]2O)=C1>>[H]C(=O)/C=C/CCCCCCCCCCCCC.NC(=O)C1=CN([C@@H]2O[C@H](COP(=O)([O-])OP(=O)([O-])OC[C@H]3O[C@@H](N4C=NC5=C4N=CN=C5N)[C@H](OP(=O)([O-])[O-])[C@@H]3O)[C@@H](O)[C@H]2O)C=CC1.[H+]
Status: approved, chemically balanced.
Gene Ontology function: GO:0047543 2-hexadecenal reductase activity
Cross-references: MetaCyc 2-HEXADECENAL-REDUCTASE-RXN; KEGG R02463
Specific form of: 2,3-saturated fatty aldehyde + NADP(+) = (2E)-fatty aldehyde + NADPH + H(+) (RHEA:44724)

Literature: PMID:4154890
